MNXR136518: NADH:menaquinone oxidoreductase

Reaction: NADH (MNXM10) + H(+) (MNXM1) + menaquinone-2 (MNXM89812) = Menaquinol (MNXM736186) + NAD(+) (MNXM8)
Mass and charge balanced.
Compounds:
- NADH (MNXM10; chebi:57945), C21H27N7O14P2, charge -2, SMILES NC(=O)C1=CN([C@@H]2O[C@H](COP(=O)([O-])OP(=O)([O-])OC[C@H]3O[C@@H](N4C=NC5=C4N=CN=C5N)[C@H](O)[C@@H]3O)[C@@H](O)[C@H]2O)C=CC1
- H(+) (MNXM1; mnx:PROTON), H, charge 1, SMILES [H+]
- menaquinone-2 (MNXM89812; metacycM:CPD-9730), C21H24O2, charge 0, SMILES CC(C)=CCC/C(C)=C/CC1=C(C)C(=O)C2=C(C=CC=C2)C1=O
- Menaquinol (MNXM736186; sabiorkM:8175), C21H26O2, charge 0, SMILES CC(C)=CCC/C(C)=C/CC1=C(O)C2=CC=CC=C2C(O)=C1C
- NAD(+) (MNXM8; chebi:57540), C21H26N7O14P2, charge -1, SMILES NC(=O)C1=CC=C[N+]([C@@H]2O[C@H](COP(=O)([O-])OP(=O)([O-])OC[C@H]3O[C@@H](N4C=NC5=C4N=CN=C5N)[C@H](O)[C@@H]3O)[C@@H](O)[C@H]2O)=C1
EC numbers: 1.6.5.2 (NAD(P)H dehydrogenase (quinone))

The same reaction in each source database:
- ModelSEED rxn11156 (NADH:menaquinone oxidoreductase; R02964): NADH + H+ + mql7 = NAD + Menaquinol
